IL-4 and IL-13 membrane receptor complexes and intracellular signaling pathways
From Pathways to Patients in Atopic Dermatitis: Advanced Systemic Therapies. Alvaro Prados-Carmona, et al. Int J Mol Sci. 2025 Dec;26(23). PMC12692597, F5

IL-4 and IL-13 membrane receptor complexes and intracellular signaling pathways. IL-4 signals through two receptor complexes: the Type I IL-4 receptor complex, comprising IL-4Rα and the common gamma chain (γc or IL-2Rγ), and the Type II IL-4 receptor complex, comprising IL-4Rα and IL-13Rα1. IL-13 primarily signals through the Type II receptor complex but can also interact with IL-13Rα2, which serves as a decoy receptor with limited downstream potential [40]. Type I IL-4 receptor complex is primarily expressed on hematopoietic cells [33,34]. Additionally, this receptor is also expressed on human conjunctival epithelial cells and corneal fibroblasts, where it induces the production of mucins by globet cells and other immune-modulatory functions, contributing to the pathophysiology of allergic conjunctivitis and other ocular surface disorders [41,42]. Therefore, the type II IL-4 receptor complex is the primary receptor involved in the pathogenesis of AD, contributing to barrier dysfunction and the recruitment of Th2 cells due to its widespread expression on non-hematopoietic cells, including keratinocytes, fibroblasts, and immune cells [34,43,44]. Activation of the type II IL-4 receptor complex leads to the phosphorylation of Janus kinases (JAK1, bound to the IL-4Rα chain, and TYK2, associated with the IL-13Rα1 chain) and subsequent activation of signal transducer and activator of transcription (STAT) 6, which regulate the expression of genes driving type 2 inflammation. IL-13Rα2 exists in both membrane-bound and soluble forms, acting as a high-affinity decoy receptor for IL-13. Unlike the IL-4Rα/IL-13Rα1 receptor complex that transmits pro-inflammatory signals, IL-13Rα2 binds IL-13 with high affinity but does not activate downstream inflammatory pathways, thereby modulating the excessive immune responses characteristic of AD. Silencing IL-13Rα2 in the HaCaT keratinocyte cell line significantly amplifies IL-13-mediated STAT6 activation compared to cells treated with control small interfering RNA, further supporting the role of IL-13Rα2 as a decoy receptor for IL-13 [45]. In human keratinocytes, IL-13Rα2 expression is upregulated by IL-13, IL-4, and TNF-α, but not by IFN-γ (which does upregulate this receptor in bronchial epithelial cells), whereas IL-13Rα1 expression remains stable and unaffected by these cytokines [44,45,46,47]. Therefore, its expression is significantly upregulated in the lesional skin and serum of patients with AD and is permanently induced by mechanical scratching and pro-inflammatory cytokines as a compensatory mechanism against the overwhelming effects of IL-13, sequestering IL-13 and inhibiting further action [44,45]. Apart from withdrawing IL-13 without transmitting pro-inflammatory signals, it is also believed to attenuate fibrosis through reducing collagen and TGF-β production [44]. Studies have shown that IL-13 upregulated collagen and TGF-β1 production in fibroblasts but not in IL-13 Rα2-adenovirally transfected fibroblasts [48]. Despite being intended to reduce TGF-β, the same IL-13Rα2 and IL-13 have also been described to increase TGF-β1 through pathways involving the TMEM219 molecule, a similar mechanism used by other ligands such as chitinase 3-like 1 (CHI3L1) (also known as human homolog YKL-40) [49,50]. This still must be further elucidated but it is becoming clear that this receptor has various roles beyond its decoy function. What is clear is that despite mechanical scratching and inflammation enhancing IL-13Rα2 expression and mitigating some IL-13-mediated effects, it is not enough to fully prevent local disease

Text mining of the figure suggests these Homo sapiens genes: IL13RA1, IL13RA2, JAK1, JAK3, STAT6, TYK2
